Relations of Homo sapiens MIR503 in Comparative Toxicogenomics Database, through Pathway Commons
Gene-to-gene relations here were derived automatically, often by joining two papers through a shared chemical. They need not mean that one gene acts on the other.

MIR503 has its expression controlled by TP73 [PMID 21245298].
MIR503 is affected by 17beta-estradiol [PMID 22950660]; Resveratrol [PMID 22016468]; decabromodiphenyl ether [PMID 34166751]; dioxygen [PMID 26516004]; isoprene [PMID 31765140]; progesterone [PMID 22950660]; sirolimus; triclosan [PMID 30510588].